Phosphatidylethanolamine Biosynthesis PE(11M3/9M5) (SMP0030375, PW031257)

Organism: Homo sapiens
Category: Metabolite Pathway / Metabolic

Description
Phosphatidylethanolamines (PE) are a class of phospholipids that incorporate a phosphoric acid headgroup into a diacylglycerol backbone. They are the second most abundant phospholipid in eukaryotic cell membranes, and contrary to phosphatidylcholine, it is concentrated with phosphatidylserine in the cell membrane's inner leaflet. In Homo sapiens, there exist two phosphatidylethanolamine biosynthesis pathways. In the visualization, all enzymes that are dark green in colour are membrane-localized. The first pathway synthesizes phosphatidylethanolamine from ethanolamine via the Kennedy pathway. First, the cytosol-localized enzyme choline/ethanolamine kinase catalyzes the conversion of choline into phosphocholine. Second, choline-phosphate cytidylyltransferase, localized to the endoplasmic reticulum membrane, catalyzes the conversion of phosphocholine to CDP-choline. Last, choline/ethanolaminephosphotransferase catalyzes phosphatidylcholine biosynthesis from CDP-choline. It requires either magnesium or manganese ions as cofactors. Phosphatidylethanolamine is also synthesized from phosphatidylserine at the mitochondrial inner membrane by phosphatidylserine decarboxylase. Phosphatidylserine, itself, is synthesized using a base-exchange reaction with phosphatidylcholine. This reaction is catalyzed by phosphatidylserine synthase which is located in the endoplasmic reticulum membrane.

Proteins
Phosphatidylserine synthase 1 (PTDSS1, P48651); Phosphatidylserine decarboxylase proenzyme (PISD, Q9UG56); Ethanolamine-phosphate cytidylyltransferase (PCYT2, Q99447); Choline/ethanolaminephosphotransferase 1 (CEPT1, Q9Y6K0); Choline kinase alpha (CHKA, P35790)

Metabolites
Adenosine diphosphate; Adenosine triphosphate; CDP-Ethanolamine; Carbon dioxide; Choline; Cytidine monophosphate; Cytidine triphosphate; DG(11M3/9M5/0:0); Ethanolamine; Hydrogen Ion; L-Serine; O-Phosphoethanolamine; PC(11M3/9M5); PE(11M3/9M5); PS(11M3/9M5); Pyrophosphate

Reactions and transport
1. PC(11M3/9M5) + L-Serine => Choline + PS(11M3/9M5); catalysed by Phosphatidylserine synthase 1 (PTDSS1); EC 2.7.8.-
2. PS(11M3/9M5) => Carbon dioxide + PE(11M3/9M5); catalysed by Phosphatidylserine decarboxylase proenzyme (PISD)
3. Ethanolamine + Adenosine triphosphate => Adenosine diphosphate + Hydrogen Ion + O-Phosphoethanolamine; catalysed by Choline kinase alpha (CHKA); EC 2.7.1.82
4. Cytidine triphosphate + O-Phosphoethanolamine => CDP-Ethanolamine + Pyrophosphate; catalysed by Ethanolamine-phosphate cytidylyltransferase (PCYT2); EC 2.7.7.14
5. CDP-Ethanolamine + DG(11M3/9M5/0:0) => Cytidine monophosphate + PE(11M3/9M5); catalysed by Choline/ethanolaminephosphotransferase 1 (CEPT1)

Linked pathways
Phosphatidylcholine Biosynthesis via PC(11M3/9M5)

References
PMID 22791820, PMID 10893425, PMID 19915674, PMID 1618328, PMID 16554811, PMID 15489334, PMID 9083101, PMID 14702039